α3IA
Type: synthetic organic

Targets:
1. GABAA receptor α1 subunit [GABRA1] (allosteric modulator, inverse agonist, non-selective; human; PMID 30275042)
2. GABAA receptor α2 subunit [GABRA2] (allosteric modulator, inverse agonist, non-selective; human; PMID 30275042)
3. GABAA receptor α3 subunit [GABRA3] (allosteric modulator, selective; human; higher affinity, partially selective; PMID 30275042)
4. GABAA receptor α5 subunit [GABRA5] (allosteric modulator, inverse agonist, non-selective; human; PMID 30275042)